Candidate Homo sapiens genes, from OCR of the figure and alias matching: NLRP3, IL1B, GSDMD, NINJ1

Caption: Gasdermin D-mediated pyroptosis is regulated by both canonical and noncanonical signaling pathway. (A) Canonical inflammasome pathway (left) constitute a Nod-like receptor (NLRP3), the adaptor protein ASC and pro-caspase-1, which converts pro-IL-1β into its active form. Activated caspase-1 cleaves GSDMD to unleash the NT-GSDMD, which mediates bioactive IL-1β release and ultimately causes cell pyroptosis (). (B) Cytosolic LPS released from Gram-negative bacteria () and the extracellular protozoan Eh can trigger the activation of caspase-4 (), leading to activation of the noncanonical signaling pathway (right). Activated caspase-4 in turn, cleaves GSDMD in a similar fashion as canonical caspase-1 to mediate the secretion of mature pro-inflammatory cytokines (). NINJ1 is a cell-surface protein that contains two transmembrane domains and is a mediator of plasma membrane rupture that can release pro-inflammatory cytokines ().
Paper: Gasdermins in Innate Host Defense Against Entamoeba histolytica and Other Protozoan Parasites. Shanshan Wang, et al. Front Immunol. 2022;13:900553. PMC9251357, F2
Pathway figure: Gasdermins in Innate Host Defense Against Entamoeba histolytica and Other Protozoan Parasites
